GAP1 (SGD:S000001747)
Organism: Saccharomyces cerevisiae S288C
Type: Gene Ontology causal activity model

Annotated activities:
- GAP1 has L-proline transmembrane transporter activity [genetic interaction: PMID 14968425]
- GAP1 has amino acid transmembrane transporter activity [mutant phenotype: PMID 6759873]
- GAP1 has beta-alanine transmembrane transporter activity [mutant phenotype: PMID 29570051]
- GAP1 acts in amino acid transport [mutant phenotype: PMID 6759873]
- GAP1 acts in polyamine transport [mutant phenotype: PMID 15707981]
- GAP1 has polyamine transmembrane transporter activity [mutant phenotype: PMID 15707981]
Other statements:
- GAP1 (located in COPII-coated ER to Golgi transport vesicle) [direct assay: PMID 12499351]
- GAP1 (located in endoplasmic reticulum) [high throughput direct assay: PMID 26928762]
- GAP1 (located in endosome) [direct assay: PMID 15039776]
- GAP1 (located in fungal-type vacuole lumen) [direct assay: PMID 15039776]
- GAP1 (located in multivesicular body) [mutant phenotype: PMID 14523026]
- GAP1 (located in plasma membrane) [direct assay: PMID 9199164]